Protein interactions during the flavivirus life cycle elucidated by MS-based proteomics
Protein Interactions during the Flavivirus and Hepacivirus Life Cycle. Gisa Gerold, et al. Mol Cell Proteomics. 2017 Apr;16(4 Suppl 1):S75-S91. PMC5393392, F3

Protein interactions during the flavivirus life cycle elucidated by MS-based proteomics. (A) Flavivirus particle composition. Flaviviridae particles are composed of a capsid/core (C) surrounded positive strand RNA genome and enveloped by a host derived lipid bilayer in which the viral transmembrane domain glycoproteins M/E1 and E/E2 are embedded. Additionally, the virions may comprise of nonstructural proteins and host proteins. (B) Virus host protein interactions during entry. Flaviviridae members penetrate the host cell by receptor-mediated endocytosis and fusion in endosomal compartments. MS-based proteomics discovered the listed interaction partners of viral glycoproteins as receptor candidates. SILAC-approaches further revealed secondary interactors of HCV through co-IP MS of the HCV receptor CD81 (listed as entry cofactors). (C) Virus host protein interactions during translation and replication. The Flaviviridae viral genomes translate and replicate in the cytosol in close association with ER membranes, which are remodeled during infection. MS-based proteomics identified heat shock protein 70 (HSP70) as host translation factor and prolactin regulatory element binding (PREB), HSP70, and GBF1 as host replication factors for the indicated viruses. Viral NS proteins forming the replication complex are depicted by a single blue symbol. (D) Virus host protein interactions during particle assembly and release. Particles are assembled at ER-derived membranes and exit the cell through the secretory pathway. MS-based proteomics revealed annexins, ESCRT components, and the GTPase Rab18 as host factors promoting particle assembly, ER budding, and maturation of the indicated Flaviviridae members. All panels show the assumed but not necessary experimentally confirmed localization of host factors identified by MS-based proteomics.

Text mining of the figure suggests these Homo sapiens genes: ME1, APOE, NUP98, HIP1R, RAP2B, SRFBP1, HRAS, PREB, GBF1, TSG101, RAB18
